RHEA:23600: 2-aminohexanoate transaminase

Enzyme classification: EC 2.6.1.67, 2-aminohexanoate transaminase
Equation: L-2-aminohexanoate + 2-oxoglutarate = 2-oxohexanoate + L-glutamate
Left side:
- L-2-aminohexanoate [L-2-aminohexanoic acid zwitterion]: CHEBI:58455; formula C6H13NO2, charge 0; SMILES CCCC[C@H]([NH3+])C(=O)[O-]
- 2-oxoglutarate [2-oxoglutarate(2−)]: CHEBI:16810; formula C5H4O5, charge -2; SMILES O=C([O-])CCC(=O)C(=O)[O-]
Right side:
- 2-oxohexanoate: CHEBI:35177; formula C6H9O3, charge -1; SMILES CCCCC(=O)C(=O)[O-]
- L-glutamate [L-glutamate(1−)]: CHEBI:29985; formula C5H8NO4, charge -1; SMILES [NH3+][C@@H](CCC(=O)[O-])C(=O)[O-]
Reaction SMILES (left to right): CCCC[C@H]([NH3+])C(=O)[O-].O=C([O-])CCC(=O)C(=O)[O-]>>CCCCC(=O)C(=O)[O-].[NH3+][C@@H](CCC(=O)[O-])C(=O)[O-]
Status: approved, chemically balanced.
Gene Ontology function: GO:0047537 L-2-aminohexanoate:2-oxoglutarate transaminase activity
Cross-references: MetaCyc 2-AMINOHEXANOATE-AMINOTRANSFERASE-RXN; KEGG R03053

Literature: PMID:3622507
